B1 bradykinin receptor (gene BDKRB1, UniProt P46663, HMDBP10813, locus 14q32.1-q32.2); also called B1R, BK-1 receptor

Organism: Homo sapiens
Location: Cell membrane; Multi-pass membrane protein
General function: Involved in G-protein coupled receptor protein signaling pathway
Specific function: This is a receptor for bradykinin. Could be a factor in chronic pain and inflammation
Domains: 7tm_1 (PF00001)

Associated metabolites:
Bradykinin

Gene Ontology:
Component: cell part; membrane part; intrinsic to membrane; integral to membrane
Function: molecular transducer activity; bradykinin receptor activity; peptide receptor activity, g-protein coupled; peptide receptor activity; receptor activity; signal transducer activity
Process: g-protein coupled receptor protein signaling pathway; cell surface receptor linked signaling pathway; signaling pathway; signaling

References:
PMID 14702039, PMID 15489334, PMID 19413330, PMID 8063797, PMID 8651911, PMID 8660997, PMID 10422787